Relations of Homo sapiens CALCR in Comparative Toxicogenomics Database, through Pathway Commons
Pathway Commons computed the links between genes from records about chemicals. Many just mean that two genes share a chemical or a treatment in the cited papers.

CALCR has its expression controlled by CSF1 [PMID 21127049]; ESR2 [PMID 20404318]; TNFSF11.
CALCR is affected by 17beta-estradiol [PMID 19619570, 20404318, 31614463, 32622090]; 2,3,7,8-tetrachlorodibenzodioxine [PMID 17517823, 19619570, 19901195, 21354282]; Resveratrol [PMID 19167446]; afimoxifene [PMID 19901195]; aflatoxin B1 [PMID 27153756, 30157460]; benzo[a]pyrene [PMID 21839799, 22316170, 22610609, 27901495, 32234424]; bisphenol A [PMID 31601247]; coumestrol [PMID 19167446]; fulvestrant [PMID 31601247]; lipopolysaccharide [PMID 21127049]; silicon dioxide [PMID 25895662]; valproic acid [PMID 28001369].